ModelSEED biochemistry: compounds

(1->4)-beta-D-galactotetraose (cpd48227): formula C24H42O21, charge 0, mass 666.583; SMILES OC[C@H]1O[C@@H](O[C@@H]2[C@H](O)[C@@H](O)[C@H](O[C@@H]3[C@H](O)[C@@H](O)[C@H](O[C@@H]4[C@H](O)[C@@H](O)C(O)O[C@@H]4CO)O[C@@H]3CO)O[C@@H]2CO)[C@H](O)[C@@H](O)[C@H]1O; InChIKey LUEWUZLMQUOBSB-LFJJYURRSA-N; synonyms beta-D-Gal-(1->4)-beta-D-Gal-(1->4)-beta-D-Gal-(1->4)--D-Gal; beta-D-galactopyranosyl-(1->4)-beta-D-galactopyranosyl-(1->4)-beta-D-galactopyranosyl-(1->4)-D-galactopyranose; MetaCyc CPD-24145; reaction: H2O + Plant-Arabinogalactans-I <=> 2 (1->4)-beta-D-galactotetraose (rxn58129)
dinactin (cpd48228): formula C42H68O12, charge 0, mass 764.992; SMILES CC[C@@H]1C[C@H]2CC[C@H](O2)[C@H](C)C(=O)O[C@@H](C)C[C@@H]2CC[C@@H](O2)[C@@H](C)C(=O)O[C@H](CC)C[C@H]2CC[C@H](O2)[C@H](C)C(=O)O[C@@H](C)C[C@@H]2CC[C@@H](O2)[C@@H](C)C(=O)O1; InChIKey ZBDGIMZKOJALMU-HXUSMMTHSA-N; MetaCyc CPD-25714
trinactin (cpd48230): formula C43H70O12, charge 0, mass 779.019; SMILES CC[C@H]1C[C@@H]2CC[C@@H](O2)[C@@H](C)C(=O)O[C@H](CC)C[C@H]2CC[C@H](O2)[C@H](C)C(=O)O[C@@H](C)C[C@@H]2CC[C@@H](O2)[C@@H](C)C(=O)O[C@H](CC)C[C@H]2CC[C@H](O2)[C@H](C)C(=O)O1; InChIKey DFQMKYUSAALDDY-MQEBUAKTSA-N; MetaCyc CPD-25715
trienomycin C (cpd48232): formula C34H48N2O7, charge 0, mass 596.762; SMILES CCC(C)C(=O)N[C@H](C)C(=O)O[C@H]1C/C=C/C=C/C=C/[C@H](OC)CC(=O)Nc2cc(O)cc(c2)CC/C=C(/C)[C@H](O)[C@H]1C; InChIKey UCWPFJPJRPFKOD-AVIGUANOSA-N; MetaCyc CPD-22127
trienomycin B (cpd48234): formula C34H48N2O7, charge 0, mass 596.762; SMILES CO[C@H]1/C=C/C=C/C=C/C[C@H](OC(=O)[C@@H](C)NC(=O)CC(C)C)[C@H](C)[C@@H](O)/C(C)=C\CCc2cc(O)cc(c2)NC(=O)C1; InChIKey JPHBJDDGVQSIGJ-SDTWVATMSA-N; MetaCyc CPD-21974; reaction: 2-Methylbutyryl-CoA + D-alanyl-3-O-methylprotoansatrienin => CoA + H+ + trienomycin B (rxn59571)
glycoluril (cpd48235): formula C4H6N4O2, charge 0, mass 142.117; SMILES O=C1NC2NC(=O)NC2N1; InChIKey VPVSTMAPERLKKM-UHFFFAOYSA-N; MetaCyc CPD-24316
trienomycin A (cpd48236): formula C36H50N2O7, charge 0, mass 622.8; SMILES CO[C@H]1/C=C/C=C/C=C/C[C@H](OC(=O)[C@@H](C)NC(=O)C2CCCCC2)[C@H](C)[C@@H](O)/C(C)=C\CCc2cc(O)cc(c2)NC(=O)C1; InChIKey WACCDLYIHBADOZ-KOPFIVEKSA-N; synonyms cyclohexane-1-carbonyl-D-alanyl-3-O-methylprotoansatrienin; MetaCyc CPD-21973; reaction: Cyclohexane-1-carboxyl-CoA + D-alanyl-3-O-methylprotoansatrienin => CoA + H+ + trienomycin A (rxn58869)
trans-ocimenol (cpd48238): formula C10H18O, charge 0, mass 154.252; SMILES C=C/C(C)=C/CCC(C)(C)O; InChIKey IJFKZRMIRAVXRK-VQHVLOKHSA-N; synonyms (5E)-2,6-dimethylocta-5,7-dien-2-ol; MetaCyc CPD-24168
thiazinotrienomycin A (cpd48239): formula C38H49N3O7S, charge 0, mass 691.881; SMILES CO[C@H]1/C=C/C=C/C=C/C[C@H](OC(=O)[C@@H](C)NC(=O)C2=CCCCC2)[C@H](C)[C@@H](O)/C(C)=C\CCc2cc3c(c(c2)NC(=O)C1)SCC(=O)N3; InChIKey XQHVBFUKCIDZDI-LOCFHCADSA-N; MetaCyc CPD-22125
thiazinotrienomycin G (cpd48241): formula C37H49N3O6S, charge 0, mass 663.871; SMILES CO[C@H]1/C=C/C=C/C=C/C[C@H](OC(=O)[C@@H](C)NC(=O)C2CCCCC2)[C@H](C)[C@@H](O)/C(C)=C\CCc2cc(cc3ncsc23)NC(=O)C1; InChIKey IUWNNILBVCYWQD-UTYCTNCUSA-N; MetaCyc CPD-21976
thiazinotrienomycin B (cpd48243): formula C38H51N3O7S, charge 0, mass 693.897; SMILES CO[C@H]1/C=C/C=C/C=C/C[C@H](OC(=O)[C@@H](C)NC(=O)C2CCCCC2)[C@H](C)[C@@H](O)/C(C)=C\CCc2cc3c(c(c2)NC(=O)C1)SCC(=O)N3; InChIKey IAYXQFTZWGRHNP-LOCFHCADSA-N; MetaCyc CPD-22124
thiazinotrienomycin E (cpd48244): formula C38H51N3O7S, charge 0, mass 693.897; SMILES CO[C@H]1/C=C/C=C/C=C/C[C@H](OC(=O)[C@@H](C)NC(=O)C2CCCCC2)[C@H](C)[C@@H](O)/C(C)=C\CCc2cc(cc3c2SCC(=O)N3)NC(=O)C1; InChIKey BBFVITYLYUBERZ-YBGWSFHOSA-N; MetaCyc CPD-21975; reaction: Cyclohexane-1-carboxyl-CoA + de(cyclohexane-1-carbonyl)-thiazinotrienomycin E => CoA + H+ + thiazinotrienomycin E (rxn58489)
thiazinotrienomycin C (cpd48245): formula C36H49N3O7S, charge 0, mass 667.859; SMILES CO[C@H]1/C=C/C=C/C=C/C[C@H](OC(=O)[C@@H](C)NC(=O)CC(C)C)[C@H](C)[C@@H](O)/C(C)=C\CCc2cc(cc3c2SCC(=O)N3)NC(=O)C1; InChIKey JQZBWXMCDNGWGJ-UQNYJZPWSA-N; MetaCyc CPD-22123
thiazinotrienomycin F (cpd48246): formula C37H47N3O6S, charge 0, mass 661.855; SMILES CO[C@H]1/C=C/C=C/C=C/C[C@H](OC(=O)[C@@H](C)NC(=O)C2=CCCCC2)[C@H](C)[C@@H](O)/C(C)=C\CCc2cc(cc3ncsc23)NC(=O)C1; InChIKey DIEVUXIEKNSRKJ-UTYCTNCUSA-N; MetaCyc CPD-22126
3'-O-phospho-chloramphenicol (cpd48248): formula C11H11Cl2N2O8P, charge -2, mass 401.096; SMILES O=C(N[C@H](COP(=O)([O-])[O-])[C@H](O)c1ccc([N+](=O)[O-])cc1)C(Cl)Cl; InChIKey DQIDFXPMIXJPFC-RKDXNWHRSA-L; MetaCyc CPD-23982; reaction: ATP + Chloramphenicol <=> ADP + H+ + 3'-O-phospho-chloramphenicol (rxn57100)
buddlenol E (cpd48249): formula C31H36O11, charge 0, mass 584.619; SMILES COc1cc(C(O)C(CO)Oc2c(OC)cc(C3OCC4C(c5ccc(O)c(OC)c5)OCC34)cc2OC)ccc1O; InChIKey DVTIDVKFFJRCAB-UHFFFAOYSA-N; MetaCyc CPD-21982
propyl 3-hydroxy-2-phenylbutanoate (cpd48250): formula C13H18O3, charge 0, mass 222.283; SMILES CCCOC(=O)C(c1ccccc1)C(C)O; InChIKey ORGQPHVVDKBXJL-UHFFFAOYSA-N; MetaCyc CPD-23629
thiazinotrienomycin D (cpd48251): formula C38H49N3O7S, charge 0, mass 691.881; SMILES CO[C@H]1/C=C/C=C/C=C/C[C@H](OC(=O)[C@@H](C)NC(=O)C2=CCCCC2)[C@H](C)[C@@H](O)/C(C)=C\CCc2cc(cc3c2SCC(=O)N3)NC(=O)C1; InChIKey BJYFOFMARFGKDS-YBGWSFHOSA-N; MetaCyc CPD-22122
a mechlorethamine derived bis-guanyl compound (cpd48254): formula C15H20N11O2, charge 1, mass 387.403; SMILES CN(CCn1cnc2nc(N)[nH]c(=O)c21)CC[n+]1c[nH]c2nc(N)[nH]c(=O)c21; InChIKey OVRAHQZBQOFBCS-UHFFFAOYSA-O; MetaCyc CPD-23534; reaction: H2O + a mechlorethamine derived interstrand DNA crosslink <=> a mechlorethamine derived bis-guanyl compound + a DNA containing AP sites on opposing strands (rxn58202)
aurone (cpd48256): formula C15H10O2, charge 0, mass 222.243; SMILES O=C1/C(=C/c2ccccc2)Oc2ccccc21; InChIKey OMUOMODZGKSORV-UVTDQMKNSA-N; synonyms (2Z)-2-benzylidene-1-benzofuran-3(2H)-one; MetaCyc CPD-22552
coumestan (cpd48257): formula C15H8O3, charge 0, mass 236.226; SMILES O=c1oc2ccccc2c2oc3ccccc3c12; InChIKey JBIZUYWOIKFETJ-UHFFFAOYSA-N; synonyms 6H-benzofuro(3,2-c)(1)benzopyran-6-one; benzofurano(3',2':3,4)coumarin; MetaCyc CPD-24336
a nascent peptidoglycan with L,D cross links (containing meso-diaminopimelate and no D-alanine) (cpd48261): formula C123H191N12O45P2R3, charge -6; SMILES *O[C@@H]1O[C@H](CO)[C@@H](O[C@@H]2O[C@H](CO)[C@@H](O*)[C@H](O)[C@H]2NC(C)=O)[C@H](O[C@H](C)C(=O)N[C@@H](C)C(=O)N[C@H](CCC(=O)N[C@@H](CCC[C@@H](NC(=O)[C@H](CCC[C@@H]([NH3+])C(=O)[O-])NC(=O)CC[C@@H](NC(=O)[C@H](C)NC(=O)[C@@H](C)O[C@@H]2[C@@H](NC(C)=O)[C@@H](OP(=O)([O-])OP(=O)([O-])OC/C=C(/C)CC/C=C(/C)CC/C=C(/C)CC/C=C(/C)CC/C=C(/C)CC/C=C(/C)CC/C=C(/C)CC/C=C(/C)CC/C=C(\C)CC/C=C(\C)CCC=C(C)C)O[C@H](CO)[C@H]2O[C@@H]2O[C@H](CO)[C@@H](O*)[C@H](O)[C@H]2NC(C)=O)C(=O)[O-])C(=O)[O-])C(=O)[O-])C(=O)[O-])[C@H]1NC(C)=O; MetaCyc CPD-23432; reaction: CPD-17926 + a peptidoglycan internal segment with (L-alanyl-gamma-D-glutamyl-meso-2,6-diaminopimelate) tripeptide <=> D-Alanine + a nascent peptidoglycan with L,D cross links (containing meso-diaminopimelate and no D-alanine) (rxn60175)
sideretin (oxidized form) (cpd48263): formula C10H5O6, charge -1, mass 222.154; SMILES CO[C-]1C(=O)C(=O)c2oc(=O)ccc2C1=O; InChIKey IKXQTJUXPHEDSL-UHFFFAOYSA-N; MetaCyc CPD-21615
(8E)-sphing-8-enine (cpd48264): formula C18H38NO2, charge 1, mass 300.504; SMILES CCCCCCCCC/C=C/CCCC[C@@H](O)[C@@H]([NH3+])CO; InChIKey QFTGJVWBKDHFND-WFJXPABVSA-O; synonyms 8-sphingenine; MetaCyc CPD-23665
1-(4-aminophenyl)-1-deoxy-D-ribitol (cpd48266): formula C11H17NO3, charge 0, mass 212.268; SMILES C[C@@H](O)[C@@H](O)[C@@H](O)Cc1ccc(N)cc1; InChIKey GYMUFGTWPSQWKH-PPKCKEKNSA-N; MetaCyc CPD-22689
SEP-580 (cpd48268): formula C27H45N7O7, charge 0, mass 579.695; SMILES CC(C)CCCCCCCCCC(=O)NCC(=O)N[C@@H]1[C@@H](O)[C@H](O)[C@@H](Nc2ncnc3[nH]cnc23)O[C@H]1C(O)CO; InChIKey VAHDPBOZOHVIHK-UOYPEZNLSA-N; MetaCyc CPD-25576
pyoverdine G4R (cpd48269): formula C45H63N15O19, charge 0, mass 1118.082; SMILES NC(=O)CCC(=O)NC1=Cc2cc(O)c(O)cc2N2C1=[NH+]CC[C@H]2C(=O)NC(CC(=O)[O-])C(=O)NC(CCC[NH3+])C(=O)NC(C(=O)NC1NCCC(C(=O)NCC(=O)NC(CO)C(=O)NC2CCCN(O)C2=O)N1)C(O)C(=O)[O-]; InChIKey WCHMKIACKGYYRH-XJVATDCCSA-N; MetaCyc CPD1G01-5
SEP-636 (cpd48270): formula C31H53N7O7, charge 0, mass 635.802; SMILES CC(C)CCCCCCCCCCCCCC(=O)NCC(=O)N[C@@H]1[C@@H](O)[C@H](O)[C@@H](Nc2ncnc3[nH]cnc23)O[C@H]1C(O)CO; InChIKey CTJGZJZCMJFVRH-CKTWVKKRSA-N; MetaCyc CPD-25580
succinate-pyoverdine I (cpd48271): formula C55H84N17O22, charge 1, mass 1335.369; SMILES CC(O)[C@@H]1NC(=O)[C@H]([C@@H](C)O)NC(=O)[C@H](CCCN(O)C=O)NC(=O)[C@@H](NC(=O)[C@H](CCCN(O)C=O)NC(=O)[C@H](CO)NC(=O)[C@H](CCCNC(N)=[NH2+])NC(=O)[C@H](CO)NC(=O)[C@@H]2CC[NH+]=C3C(NC(=O)CCC(=O)[O-])=Cc4cc(O)c(O)cc4N32)CCCCNC1=O; InChIKey CVWNSOHSMMCZJU-DJDUQRCKSA-O; MetaCyc CPD-22396; reaction: H2O + succinamide-pyoverdine I => NH3 + succinate-pyoverdine I (rxn58174)
SEP-552 (cpd48272): formula C25H41N7O7, charge 0, mass 551.642; SMILES CC(C)CCCCCCCC(=O)NCC(=O)N[C@@H]1[C@@H](O)[C@H](O)[C@@H](Nc2ncnc3[nH]cnc23)O[C@H]1C(O)CO; InChIKey WMCYXLGIOMBJSQ-IYMMEZCXSA-N; MetaCyc CPD-25577
SEP-538 (cpd48273): formula C24H39N7O7, charge 0, mass 537.615; SMILES CC(C)CCCCCCC(=O)NCC(=O)N[C@@H]1[C@@H](O)[C@H](O)[C@@H](Nc2ncnc3[nH]cnc23)O[C@H]1C(O)CO; InChIKey SMLXFJCTIQOKSN-RJGIDXRDSA-N; MetaCyc CPD-25574
SEP-624 (cpd48274): formula C29H49N7O8, charge 0, mass 623.748; SMILES CCC(C)(O)CCCCCCCCCCC(=O)NCC(=O)N[C@@H]1[C@@H](O)[C@H](O)[C@@H](Nc2ncnc3[nH]cnc23)O[C@H]1C(O)CO; InChIKey FFUSGHGPWPDSNN-RNGSBXRZSA-N; MetaCyc CPD-25581
SEP-594 (cpd48275): formula C28H47N7O7, charge 0, mass 593.722; SMILES CC(C)CCCCCCCCCCC(=O)NCC(=O)N[C@@H]1[C@@H](O)[C@H](O)[C@@H](Nc2ncnc3[nH]cnc23)O[C@H]1C(O)CO; InChIKey OKYOJGLFUUWHCF-ASVFFNPCSA-N; MetaCyc CPD-25578
pyoverdine G4R A (cpd48276): formula C45H61N14O20, charge -1, mass 1118.059; SMILES [NH3+]CCCC(NC(=O)C(CC(=O)[O-])NC(=O)[C@@H]1CC[NH+]=C2C(NC(=O)CCC(=O)[O-])=Cc3cc(O)c(O)cc3N21)C(=O)NC(C(=O)NC1NCCC(C(=O)NCC(=O)NC(CO)C(=O)NC2CCCN(O)C2=O)N1)C(O)C(=O)[O-]; InChIKey ASJSZLXPZHYZSC-XJVATDCCSA-M; MetaCyc CPD1G01-6
SEP-608 (cpd48277): formula C29H49N7O7, charge 0, mass 607.749; SMILES CC(C)CCCCCCCCCCCC(=O)NCC(=O)N[C@@H]1[C@@H](O)[C@H](O)[C@@H](Nc2ncnc3[nH]cnc23)O[C@H]1C(O)CO; InChIKey RYDOEXKSBCAASM-CEYFGJJOSA-N; MetaCyc CPD-25575
SEP-566 (cpd48278): formula C26H43N7O7, charge 0, mass 565.668; SMILES CC(C)CCCCCCCCC(=O)NCC(=O)N[C@@H]1[C@@H](O)[C@H](O)[C@@H](Nc2ncnc3[nH]cnc23)O[C@H]1C(O)CO; InChIKey TZARPSUQVILBKK-FAQQXWHOSA-N; MetaCyc CPD-25579
2-oxoglutarate-pyoverdine I (cpd48279): formula C56H84N17O23, charge 1, mass 1363.38; SMILES CC(O)[C@@H]1NC(=O)[C@H](CCCN(O)C=O)NC(=O)[C@@H](NC(=O)[C@H](CCCN(O)C=O)NC(=O)[C@H](CO)NC(=O)[C@H](CCCNC(N)=[NH2+])NC(=O)[C@H](CO)NC(=O)[C@@H]2CC[NH+]=C3C(NC(=O)CCC(=O)C(=O)[O-])=Cc4cc(O)c(O)cc4N32)CCCCNC(=O)[C@H](C(C)O)NC1=O; InChIKey XOKALDVGHTUPPZ-ZGTZLUHZSA-O; MetaCyc CPD-22397; reaction: 2-Oxoglutarate + Pyoverdine I <=> L-Glutamate + 2-oxoglutarate-pyoverdine I (rxn59620)
dihydropyoverdine G4R A (cpd48281): formula C45H65N14O20, charge -1, mass 1122.09; SMILES [NH3+]CCCC(NC(=O)C(CC(=O)[O-])NC(=O)[C@@H]1CCNC2=[N+]1C1C=C(O)C(=O)CC1CC2NC(=O)CCC(=O)[O-])C(=O)NC(C(=O)NC1NCCC(C(=O)NCC(=O)NC(CO)C(=O)NC2CCCN(O)C2=O)N1)C(O)C(=O)[O-]; InChIKey CJZWXFJAAPVFTC-HFPOMLCBSA-M; MetaCyc CPD-22535
adamantane (cpd48282): formula C10H16, charge 0, mass 136.236; SMILES C1C2CC3CC1CC(C2)C3; InChIKey ORILYTVJVMAKLC-UHFFFAOYSA-N; MetaCyc CPD-23398
saliniketal B (cpd48283): formula C22H37NO6, charge 0, mass 411.537; SMILES C[C@H]([C@H](O)[C@H](C)[C@@H](O)[C@@H](C)/C=C/C=C(/CO)C(N)=O)[C@@H]1O[C@@]2(C)CC[C@H](O2)[C@H]1C; InChIKey QWSYKJZSJYRUSS-RGQYTZIJSA-N; MetaCyc CPD-21940
duroquinol (cpd48285): formula C10H14O2, charge 0, mass 166.219; SMILES Cc1c(C)c(O)c(C)c(C)c1O; InChIKey SUNVJLYYDZCIIK-UHFFFAOYSA-N; synonyms 2,3,5,6-tetramethyl-p-benzoquinol; 2,3,5,6-tetramethylbenzoquinol; tetramethyl-1,4-benzoquinol; tetramethyl-p-benzoquinol; tetramethyl-p-quinol; tetramethylquinol; MetaCyc CPD-23347